Pathway figure: The programmed cell death protein 1 (PD-1) immunologic checkpoint
Paper: Immune Checkpoint Blockade in Cancer Therapy. Michael A. Postow, et al. J Clin Oncol. 2015 Jun 10;33(17):1974-1982. PMC4980573, F2
Candidate Homo sapiens genes, from OCR of the figure and alias matching: PDCD1LG2, CD274, PDCD1, CD28

Caption: The programmed cell death protein 1 (PD-1) immunologic checkpoint. PD-1 is expressed on activated T cells. Interactions between PD-1 and its ligands, PD-L1 and PD-L2, are complex and occur at multiple steps of an immune response. For illustration, we have shown an interaction early after activation in the lymph node where PD-L1/PD-L2 on an antigen-presenting cell (dendritic cell shown) negatively regulates T-cell activity through PD-1 and through an interaction between B7 and PD-L1. The PD-1 pathway is also likely important in the tumor microenvironment where PD-L1 expressed by tumors interacts with PD-1 on T cells to suppress T-cell effector function. MHC, major histocompatibility complex.
